iECUMN_1333: Tryptophan metabolism
Organism: Escherichia coli UMN026
1 reaction and 1 gene.

- 2-Oxoglutarate + L-Tryptophan <-> L-Glutamate + Indolepyruvate C11H8NO3 in the cytosol. Tryptophan transaminase (EC 2.6.1.27), encoded by tyrB.